Target: HCFC2
Organism: Homo sapiens
Identifier: Q9Y5Z7
Protein name: Host cell factor 2

Regulation collected from pathway and interaction resources:
1. Binding partners, no direction known: ASH2L [HINT, SPIKE; PMID 15199122, 33961781, 17145710]; IRF2 [HINT, InnateDB; PMID 21903422, 30833792]; KMT2A [HINT, HPRD, SPIKE; PMID 15199122, 33961781, 17145710]; NUDCD3 [HINT, IntAct; PMID 33961781, 25036637]; RBBP5 [HINT, SPIKE; PMID 15199122, 33961781, 17145710]

Intercellular roles and location: intracellular, ligand, secreted